Ortholog: mitotic deacetylase-associated SANT domain protein
KEGG ortholog K26582
Symbol: MIDEAS, ELMSAN1

## Functional classification
- KEGG Orthology (KO) > Brite Hierarchies > Protein families: genetic information processing > Chromosome and associated proteins
- Chromosome and associated proteins > Eukaryotic type > Histone modification proteins > HDAC complexes > MiDAC complex

## Genes in model organisms
- Homo sapiens (human): MIDEAS
- Mus musculus (house mouse): Mideas
- Rattus norvegicus (rat): Mideas
- Danio rerio (zebrafish): mideasb, mideasa

## References
- Itoh T et al. Structural and functional characterization of a cell cycle associated HDAC1/2 complex reveals the structural basis for complex assembly and nucleosome  targeting. Nucleic Acids Res 43:2033-44 (2015) doi:10.1093/nar/gkv068
